Pathway figure: Urinary metabolite signatures as predictive biomarkers for estrus detection in water buffaloes: a proton-NMR based study
Paper: Urinary metabolite signatures as predictive biomarkers for estrus detection in water buffaloes: a proton-NMR based study. Suman Sangwan, et al. Vet Q. 2025 Dec 13;45(1). PMC12915391, F5

Caption: Bubble plots depicting the important metabolic pathways (glycerophospholipid pathway, phenylalanine, tyrosine and tryptophan biosynthesis, Ascorbate and aldarate metabolism, and starch and sucrose metabolism) and their impact on the estrus cycle with MetaboAnalyst 6.0
